Reaction: 2 Reduced acceptor + 3-Hydroxyechinenone + 2 O2 = Phoenicoxanthin + 2 Acceptor + 3 H2O
Not balanced or not checked.

The same reaction in each source database:
- KEGG: 3-Hydroxyechinenone + 2 Reduced acceptor + 2 Oxygen <=> Phoenicoxanthin + 2 Acceptor + 3 H2O

Names: 3-hydroxyechinenone,donor:oxygen oxidoreductase (phoenicoxanthin-forming); beta-carotene 4-ketolase
EC numbers: 1.14.99.63 (beta-carotene 4-ketolase)
Source identifiers: KEGG R07567
MetaNetX MNXR149986
